Ras-related protein Rab-24
KEGG ortholog K07912
Symbol: RAB24

[Functional classification]
- KEGG Orthology (KO) > Brite Hierarchies > Protein families: genetic information processing > Membrane trafficking
- KEGG Orthology (KO) > Brite Hierarchies > Protein families: signaling and cellular processes > GTP-binding proteins
- Membrane trafficking > Others > Specific organelles associated proteins > Auto phagosome
- GTP-binding proteins > Small (monomeric) G-proteins > Rab Family > Rab20/21/24 [OT]

[Genes in model organisms]
- Homo sapiens (human): RAB24
- Mus musculus (house mouse): Rab24
- Rattus norvegicus (rat): Rab24
- Danio rerio (zebrafish): rab24

[References]
- Erdman RA et al. Rab24 is an atypical member of the Rab GTPase family. Deficient GTPase activity, GDP dissociation inhibitor interaction, and prenylation of Rab24 expressed in cultured cells. J Biol Chem 275:3848-56 (2000) doi:10.1074/jbc.275.6.3848
